GlcNAc-b2-O-D-mannosyl-Protein (cpd37235) in ModelSEED biochemistry

formula C17H28N2O12R3, charge 1; SMILES *[NH2+][C@H](C(*)=O)C(*)O[C@H]1O[C@H](CO)[C@@H](O)[C@H](O)[C@@H]1O[C@@H]1O[C@H](CO)[C@@H](O)[C@H](O)[C@H]1NC(C)=O

Synonyms: a 3-O-[beta-D-GlcNAc-(1->2)-alpha-D-mannosyl]-(Ser/Thr)-[protein]; core M1

MetaCyc GlcNAc-b2-O-D-mannosyl-Protein

Formed in:
- UDP-N-acetylglucosamine + O-D-MANNOSYL-PROTEIN <=> UDP + H+ + GlcNAc-b2-O-D-mannosyl-Protein (rxn42496, EC 2.4.1.M30)
Consumed in:
- UDP-N-acetylglucosamine + GlcNAc-b2-O-D-mannosyl-Protein <=> UDP + H+ + GlcNAc-b2-GlcNAc-b6-O-D-mannosyl-Protein (rxn44315)